8-Methylthiooctanaldoxime
KEGG compound C17251
Also called: (E)-8-(Methylthio)octanaldoxime

Properties:
Formula: C9H19NOS
Exact mass: 189.1187
Mol weight: 189.32

Reactions:
Pentahomomethionine + 2 [Reduced NADPH---hemoprotein reductase] + 2 Oxygen <=> 8-Methylthiooctanaldoxime + 2 [Oxidized NADPH---hemoprotein reductase] + CO2 + 3 H2O (R08674, EC 1.14.14.42)

Pathways:
2-Oxocarboxylic acid metabolism (map01210)

Cross-references:
PubChem: 96023658
ChEBI: 134684 50703
KNApSAcK: C00007676
NIKKAJI: J2.806.230C
